Pathway figure: The model depicts a variety of routes followed by newly synthesized EGFR in polarized renal cells
Paper: Autosomal Recessive Polycystic Kidney Disease Epithelial Cell Model Reveals Multiple Basolateral Epidermal Growth Factor Receptor Sorting Pathways. Sean Ryan, et al. Mol Biol Cell. 2010 Aug 1;21(15):2732-2745. PMC2912358, Figure 8
Automatic matches of the figure's words to Homo sapiens gene names (unchecked): BHLHE23, BHLHE22, CACNA1E, BRS3, SERPINA1, TG

Caption: The model depicts a variety of routes followed by newly synthesized EGFR in polarized renal cells. EGFRs are transported to the CRE where they undergo AP-1B–dependent transport to the basolateral membrane via route B1. EGFR also follows an AP-1B–independent pathway that may bypass CREs using a direct route from the TGN to the basolateral membrane (B2). Alternatively this pathway may involve a hypothetical route from CREs to BSEs (B3). Introduction of an aspartic acid residue for Thr654 unmasks a third route that traverses AREs en route to the basolateral membrane (B4). Receptors in this pathway may reach AREs by a direct route from the TGN (A1) or via a CRE intermediate (AT). The B1 pathway is impaired in μ1B-null LLCPK1 cells as well as cystic cells from the BPK model with constitutive μ1B expression. The B4 pathway bypasses AP-1B and reconstitutes polar EGFR expression in both cell types. Apically missorted EGFRs probably follows the N-glycan–dependent A1 pathway rather than the lipid raft–dependent pathway that involves ASE intermediates (not shown). Gray arrows indicate polarized protein cargoes that may be presorted in the ER or Golgi. AJ, adherens junction; TJ, tight junction; ⊤, clathrin.
